TRNA modification in Aliivibrio fischeri (strain ATCC 700601 / ES114) (Vibrio fischeri)

Class: tRNA modification

Member: tRNA-cytidine(32) 2-sulfurtransferase, gene ttcA (VF_1311), UniProt Q5E590, EC 2.8.1.-
  cytidine(32) in tRNA + S-sulfanyl-L-cysteinyl-[cysteine desulfurase] + AH2 + ATP => 2-thiocytidine(32) in tRNA + L-cysteinyl-[cysteine desulfurase] + A + AMP + diphosphate + H(+) [RHEA:57048]
  Cofactors: Mg(2+), [4Fe-4S] cluster
  Location: Cytoplasm
  Function: Catalyzes the ATP-dependent 2-thiolation of cytidine in position 32 of tRNA, to form 2-thiocytidine (s(2)C32). The sulfur atoms are provided by the cysteine/cysteine desulfurase (IscS) system.
  Evidence for the pathway: by sequence model
